MNXR167966: phospholipase A2

Reaction: 1-hexadecanoyl-sn-glycero-3-phosphocholine + H(+) + (4Z,7Z,10Z,13Z,16Z,19Z)-docosahexaenoate = 1-hexadecanoyl-2-(4Z,7Z,10Z,13Z,16Z,19Z-docosahexaenoyl)-sn-glycero-3-phosphocholine + H2O
Mass and charge balanced.
Compounds:
- 1-hexadecanoyl-sn-glycero-3-phosphocholine (MNXM1107742; chebi:72998), C24H50NO7P, charge 0, SMILES CCCCCCCCCCCCCCCC(=O)OC[C@@H](O)COP(=O)([O-])OCC[N+](C)(C)C
- H(+) (MNXM1; mnx:PROTON), H, charge 1, SMILES [H+]
- (4Z,7Z,10Z,13Z,16Z,19Z)-docosahexaenoate (MNXM7161; chebi:77016), C22H31O2, charge -1, SMILES CC/C=C\C/C=C\C/C=C\C/C=C\C/C=C\C/C=C\CCC(=O)[O-]
- 1-hexadecanoyl-2-(4Z,7Z,10Z,13Z,16Z,19Z-docosahexaenoyl)-sn-glycero-3-phosphocholine (MNXM69346; chebi:74963), C46H80NO8P, charge 0, SMILES CC/C=C\C/C=C\C/C=C\C/C=C\C/C=C\C/C=C\CCC(=O)O[C@H](COC(=O)CCCCCCCCCCCCCCC)COP(=O)([O-])OCC[N+](C)(C)C
- H2O (WATER; mnx:WATER), H2O, charge 0, SMILES [H]O[H]
EC numbers: 3.1.1.4 (phospholipase A2)

The same reaction in each source database:
- MetaCyc RXN-23574: PC(16:0/22:6) + H2O => 1-palmitoyl-sn-glycero-3-phosphocholine + (4Z,7Z,10Z,13Z,16Z,19Z)-docosahexaenoate + H+
- Rhea 41231: 1-hexadecanoyl-2-(4Z,7Z,10Z,13Z,16Z,19Z-docosahexaenoyl)-sn-glycero-3-phosphocholine + H2O = (4Z,7Z,10Z,13Z,16Z,19Z)-docosahexaenoate + 1-hexadecanoyl-sn-glycero-3-phosphocholine + H(+)
